TNFR1-mediated survival and cell death pathways
Neuroinflammation in Age-Related Neurodegenerative Diseases: Role of Mitochondrial Oxidative Stress. Xenia Abadin, et al. Antioxidants (Basel). 2024 Dec;13(12). PMC11672511, F5

TNFR1-mediated survival and cell death pathways. Cell death signaling engaged by TNFα initiates with the adaptor TRADD protein that binds TNFR1 by its death domain and, in turn, serves as a signal to recruit RIPK1. Then, RIPK1 is polyubiquitinated by the combined action of TRAFs with c-IAPs and triggers the translocation of different ubiquitin-associated proteins and kinases, including OPTN, TAK1, and the serine/threonine-protein kinase TBK1. This signaling cascade promotes the stabilization of RIPK1 in complex I and the activation of pro-survival NF-κB and MAPK pathways. Conversely, inhibition of c-IAPs permits the removal of polyubiquitin chains of RIPK1 by the ubiquitin carboxyl-terminal hydrolase CYLD. RIPK1 is released from complex I and binds FADD and pro-CASP8 in complex IIa. TRAIL/TNFSF10 and FASL-mediated signaling can also participate in the assembly of complex IIa. Then, activated CASP8 can cleave the kinase domain of RIPK1, thereby triggering apoptosis; however, when CASP8 is deficient, RIPK1 remains active, and the signaling pathway is switched from apoptosis to necroptosis. Under necroptotic permissive conditions, RIPK1 interacts with RIPK3 through their RHIMs motifs, leading to the formation of a signaling platform, named necrosome (complex IIb). Upon necrosome assembly, RIPK3 forms homodimers, which leads to activating cis-autophosphorylation of T231/S232 in mouse and S227 in human RIPK3. Then, the kinase domain of RIPK3 binds to the C-terminal domain of MLKL and phosphorylates S345 in mice and T357/S358 in human MLKL, allowing the assembly of MLKL into oligomers. Ultimately, these MLKL polymers form pores in the plasma membrane that drive lytic cell death [156]. Abbreviations: CASP8, caspase 8; c-IAPs, cellular inhibitors of apoptosis; CYLD, CYLD lysine 63 deubiquitinase; FADD, Fas-associated death domain; FASL, Fas ligand; MAPK, mitogen-activated protein kinases; MLKL, mixed lineage kinase domain-like; NF-κB, nuclear factor kappa B; OPTN, optineurin; RIPK, receptor-interacting protein kinase; TAK1, transforming growth factor-β-activated kinase 1; TBK1, TANK-binding kinase; TRADD, TNFR1-associated death domain protein; TRAF, TNFR-associated factor; TRAIL/TNFSF10, TNF superfamily member 10; RHIM, RIP homotypic interaction motifs

Automatic matches of the figure's words to Homo sapiens gene names (unchecked): TNF, FAS, TRADD, RIPK1, MLKL, RIPK3, OPTN, ZBP1, TBK1, CYLD, FADD
